# PIK3C2A
Organism: Homo sapiens
Identifier: O00443
Protein name: Phosphatidylinositol 4-phosphate 3-kinase C2 domain-containing subunit alpha

Regulation collected from pathway and interaction resources:
CDK1 (Cyclin-dependent kinase 1) inhibits PIK3C2A [ELM, HPRD, Kinexus, PhosphoSite, SIGNOR, iPTMnet, phosphoELM; PMID 12719431]
IGF1R (Insulin-like growth factor 1 receptor) activates PIK3C2A [SIGNOR; PMID 7692086]
Signalling regulators without a cited paper, each activates PIK3C2A: ITGAV, ITGB3, VTN [Wang]
FOXP3 (Forkhead box protein P3) regulates transcription of PIK3C2A [HTRIdb; PMID 20554955]
hsa-miR-26a-5p targets the mRNA of PIK3C2A [miRTarBase; PMID 24194905]
hsa-miR-518a-5p targets the mRNA of PIK3C2A [miRTarBase; PMID 26950487]
Small molecules without a cited paper, each acts on PIK3C2A: 53235510, 56649450 [CancerDrugsDB]
Phosphorylation at Ser259 by CDK1 [HPRD, KEA, PhosphoSite, SIGNOR, phosphoELM; PMID 12719431]
Binding partners, no direction known: EGFR [HPRD, SPIKE; PMID 10805725, 17145710]; ERBB2 [HPRD, SPIKE; PMID 10805725, 17145710]; MAP1LC3A [SPIKE; PMID 20562859]

Intercellular roles and location: intracellular, plasma membrane, receptor